# DNA-binding protein HU-alpha
KEGG ortholog K05787
Symbol: hupA

Genes in model organisms
- Escherichia coli K-12 MG1655: hupA
- Pseudomonas aeruginosa PAO1: PA5348
